Network analysis of various auxins involved in the regulation of the leaf development process
Supplementary UV-B Radiation Effects on Photosynthetic Characteristics and Important Secondary Metabolites in Eucommia ulmoides Leaves. Siqiu Xiao, et al. Int J Mol Sci. 2023 May;24(9). PMC10178938, F4

Network analysis of various auxins involved in the regulation of the leaf development process. Red indicates the key up-regulated genes associated with the auxin signaling pathway, purple indicates down-regulated genes, and white indicates both up-regulated genes and down-regulated genes
